glycine biosynthesis III

Organism: Saccharomyces cerevisiae S288C
Source: YeastPathways SGD 22.5

Identifier: GLYSYN-ALA-PWY
Pathway class: Glycine Biosynthesis
Part of: superpathway of serine and glycine biosynthesis
Linked pathways: glycine -> serine biosynthesis from glyoxylate; glyoxylate -> glyoxylate cycle
References: PMID 14745783

Reaction steps:
1. glyoxylate + L-alanine <=> glycine + pyruvate (EC 2.6.1.44; ALANINE--GLYOXYLATE-AMINOTRANSFERASE-RXN)
   enzyme: alanine--glyoxylate aminotransferase, encoded by AGX1 (YFL030W); cofactors: pyridoxal 5'-phosphate; Km L-alanine 2100 µM, glyoxylate 700 µM; evidence: experimental, PMID 14745783, 3933486. Note: The activity is low when cells are grown on glucose as sole carbon source (10 nmol/min per mg of protein), but is very high when the cells are grown with ethanol or acetate as carbon source (930 and 430 nmol/min per mg protein, respectively).

Genes (1): AGX1
